MNXR95360: Acyl-CoA: diacylglycerol acyltransferase (18:3(5Z,9Z,12Z))

Reaction: 1,2-Diacyl-sn-glycerol (1,2-di-(9Z)-octadecenoyl, 18:1(9Z)/18:1(9Z)) + Pinolenyl-coa = Triacylglycerol (18:1(9Z)/18:1(9Z)/18:3(5Z,9Z,12Z)) + CoA
Not balanced or not checked.
Compounds:
- 1,2-Diacyl-sn-glycerol (1,2-di-(9Z)-octadecenoyl, 18:1(9Z)/18:1(9Z)) (MNXM145565; biggM:12dgr1819Z1819Z)
- Pinolenyl-coa (MNXM145692; biggM:pacoa)
- Triacylglycerol (18:1(9Z)/18:1(9Z)/18:3(5Z,9Z,12Z)) (MNXM146649; biggM:tag1819Z1819Z1835Z9Z12Z)
- CoA (MNXM727276; chebi:57287), C21H32N7O16P3S, charge -4, SMILES CC(C)(COP(=O)([O-])OP(=O)([O-])OC[C@H]1O[C@@H](N2C=NC3=C2N=CN=C3N)[C@H](O)[C@@H]1OP(=O)([O-])[O-])[C@@H](O)C(=O)NCCC(=O)NCCS

The same reaction in each source database:
- BiGG ACOADAGAT1819Z1819Z1835Z9Z12Z (Acyl-CoA: diacylglycerol acyltransferase (18:3(5Z,9Z,12Z))): Coenzyme A + Triacylglycerol (18:1(9Z)/18:1(9Z)/18:3(5Z,9Z,12Z)) = 1,2-Diacyl-sn-glycerol (1,2-di-(9Z)-octadecenoyl, 18:1(9Z)/18:1(9Z)) + Pinolenyl-coa
- ModelSEED rxn34839 (acyl-CoA: diacylglycerol acyltransferase (18:3(5Z,9Z,12Z)); R_ACOADAGAT1819Z1819Z1835Z9Z12Z): 1,2-Diacyl-sn-glycerol (1,2-di-(9Z)-octadecenoyl, 18:1(9Z)/18:1(9Z)) + pinolenyl-coa = CoA + Triacylglycerol (18:1(9Z)/18:1(9Z)/18:3(5Z,9Z,12Z))
